Pathway: L-valine biosynthesis
Organism: Corynebacterium efficiens (strain DSM 44549 / YS-314 / AJ 12310 / JCM 11189 / NBRC 100395)

Class: Amino-acid biosynthesis

Sub-pathway: L-valine from pyruvate
Step 2 of 4: Ketol-acid reductoisomerase (NADP(+)), gene ilvC (CE1367), UniProt Q8FPX1, EC 1.1.1.86
  (2R)-2,3-dihydroxy-3-methylbutanoate + NADP(+) = (2S)-2-acetolactate + NADPH + H(+) [RHEA:22068]
  (2R,3R)-2,3-dihydroxy-3-methylpentanoate + NADP(+) = (S)-2-ethyl-2-hydroxy-3-oxobutanoate + NADPH + H(+) [RHEA:13493]
  Cofactors: Mg(2+)
  Evidence for the pathway: by sequence model
Step 3 of 4: Dihydroxy-acid dehydratase 1, gene ilvD1 (CE1362), UniProt Q8FPX6, EC 4.2.1.9
  (2R)-2,3-dihydroxy-3-methylbutanoate => 3-methyl-2-oxobutanoate + H2O [RHEA:24809]
  (2R,3R)-2,3-dihydroxy-3-methylpentanoate => (S)-3-methyl-2-oxopentanoate + H2O [RHEA:27694]
  Cofactors: [2Fe-2S] cluster, Mg(2+)
  Function: Functions in the biosynthesis of branched-chain amino acids. Catalyzes the dehydration of (2R,3R)-2,3-dihydroxy-3-methylpentanoate (2,3-dihydroxy-3-methylvalerate) into 2-oxo-3-methylpentanoate (2-oxo-3-methylvalerate) and of (2R)-2,3-dihydroxy-3-methylbutanoate (2,3-dihydroxyisovalerate) into 2-oxo-3-methylbutanoate (2-oxoisovalerate), the penultimate precursor to L-isoleucine and L-valine, respectively.
  Evidence for the pathway: by sequence model
Step 3 of 4: Dihydroxy-acid dehydratase 2, gene ilvD2 (CE2439), UniProt Q8FMR1, EC 4.2.1.9
  (2R)-2,3-dihydroxy-3-methylbutanoate => 3-methyl-2-oxobutanoate + H2O [RHEA:24809]
  (2R,3R)-2,3-dihydroxy-3-methylpentanoate => (S)-3-methyl-2-oxopentanoate + H2O [RHEA:27694]
  Cofactors: [2Fe-2S] cluster, Mg(2+)
  Evidence for the pathway: by sequence model
